Pathway figure: Transcriptome analysis reveals candidate genes involved in luciferin metabolism in Luciola aquatilis (Coleoptera: Lampyridae)
Paper: Transcriptome analysis reveals candidate genes involved in luciferin metabolism in Luciola aquatilis (Coleoptera: Lampyridae). Wanwipa Vongsangnak, et al. PeerJ. 2016;4:e2534. PMC5068357, F6

Caption: A total of 11 candidate genes involved in the luciferin metabolic pathway were identified in the L. aquatilis transcriptome data (adapted from ; ; ; ).
